Relations of Homo sapiens benzothiazine in Recon X, through Pathway Commons
These relations were computed from reaction records, so a cited paper may support only one of the underlying steps.

benzothiazine reacts with carbon dioxide [PMID 10490271, 10806337].